Organism: Streptococcus pneumoniae (strain JJA)

Sub-pathway: (S)-dihydroorotate from bicarbonate
Step 1 of 3: Carbamoyl phosphate synthase large chain, gene carB (SPJ_1189), UniProt C1CEM9, EC 6.3.4.16, 6.3.5.5
  hydrogencarbonate + L-glutamine + 2 ATP + H2O = carbamoyl phosphate + L-glutamate + 2 ADP + phosphate + 2 H(+) [RHEA:18633]
  hydrogencarbonate + NH4(+) + 2 ATP = carbamoyl phosphate + 2 ADP + phosphate + 2 H(+) [RHEA:18029]
  Cofactors: Mg(2+), Mn(2+)
  Function: Large subunit of the glutamine-dependent carbamoyl phosphate synthetase (CPSase). CPSase catalyzes the formation of carbamoyl phosphate from the ammonia moiety of glutamine, carbonate, and phosphate donated by ATP, constituting the first step of 2 biosynthetic pathways, one leading to arginine and/or urea and the other to pyrimidine nucleotides. The large subunit (synthetase) binds the substrates ammonia (free or transferred from glutamine from the small subunit), hydrogencarbonate and ATP and carries out an ATP-coupled ligase reaction, activating hydrogencarbonate by forming carboxy phosphate which reacts with ammonia to form carbamoyl phosphate.
  Evidence for the pathway: by sequence model
Step 2 of 3: Aspartate carbamoyltransferase catalytic subunit, gene pyrB (SPJ_1191), UniProt C1CEN1, EC 2.1.3.2
  carbamoyl phosphate + L-aspartate = N-carbamoyl-L-aspartate + phosphate + H(+) [RHEA:20013]
  Function: Catalyzes the condensation of carbamoyl phosphate and aspartate to form carbamoyl aspartate and inorganic phosphate, the committed step in the de novo pyrimidine nucleotide biosynthesis pathway.
  Evidence for the pathway: by sequence model

Sub-pathway: UMP from orotate
Step 2 of 2: Orotidine 5'-phosphate decarboxylase, gene pyrF (SPJ_0641), UniProt C1CD54, EC 4.1.1.23
  orotidine 5'-phosphate + H(+) = UMP + CO2 [RHEA:11596]
  Evidence for the pathway: by sequence model

Pathway: UMP biosynthesis via de novo pathway (pyrimidine metabolism) in Streptococcus pneumoniae (strain JJA).
